Curated chemical-gene interactions, Comparative Toxicogenomics Database
Organism: Homo sapiens

Interactions in context:
- the compound binds to and results in decreased activity of HRH3 protein (PMID 17169555)

Compound: N-methylaminoethanol (MeSH C017500)
